Organism: Homo sapiens
Cofactors: Magnesium
EC: 2.7.4.6

Function:
Major role in the synthesis of nucleoside triphosphates other than ATP. The ATP gamma phosphate is transferred to the NDP beta phosphate via a ping-pong mechanism, using a phosphorylated active-site intermediate. Inhibitor of p53-induced apoptosis.

Reactions catalysed:
Adenosine triphosphate + Guanosine diphosphate <=> Adenosine diphosphate + Guanosine triphosphate
Adenosine triphosphate + dGDP => Adenosine diphosphate + dGTP
Adenosine triphosphate + dADP <=> Adenosine diphosphate + Deoxyadenosine triphosphate
Adenosine triphosphate + IDP <=> Adenosine diphosphate + Inosine triphosphate
Uridine triphosphate + Adenosine diphosphate <=> Uridine 5'-diphosphate + Adenosine triphosphate
Cytidine triphosphate + Adenosine diphosphate <=> N-Acetyllactosamine + Adenosine triphosphate
Cytidine triphosphate + Adenosine diphosphate <=> CDP + Adenosine triphosphate
dCDP + Adenosine triphosphate => dCTP + Adenosine diphosphate
dTDP + Adenosine triphosphate <=> Thymidine 5'-triphosphate + Adenosine diphosphate
Deoxyuridine triphosphate + Adenosine diphosphate => dUDP + Adenosine triphosphate
Adenosine triphosphate + 5-Fluorouridine diphosphate => Adenosine diphosphate + 5-Fluorouridine triphosphate
Adenosine triphosphate + 5-Fluorodeoxyuridine diphosphate => Adenosine diphosphate + 5-Fluorodeoxyuridine triphosphate

Enzyme or complex: Nucleoside diphosphate kinase 6 (NME6, UniProt O75414)